Nogales2020 - Genome-scale metabolic network of Pseudomonas putida (iJN1462) (BioModels BIOMD0000001093): Lipopolysaccharide biosynthesis
Organism: Pseudomonas putida
4 reactions and 5 genes.
The model assigns no subsystems; reactions are grouped by the KEGG pathway of their KEGG reaction, so a group may be only a fragment of its pathway.

reaction | equation | compartment | EC | gene rule | PMID
D-glycero-D-manno-hepose 1-phosphate adenyltransferase | ATP + D-Glycero-D-manno-heptose 1-phosphate + H+ -> ADP-D-glycero-D-manno-heptose + Diphosphate | cytosol | 2.7.7.70 | hldE | -
ADP-D-glycero-D-manno-heptose epimerase | ADP-D-glycero-D-manno-heptose -> ADP-L-glycero-D-manno-heptose | cytosol | 5.1.3.20 | PP_0501 | -
3-deoxy -D-manno-octulosonic -acid 8-phosphate synthase | D-Arabinose 5-phosphate + H2O + Phosphoenolpyruvate -> 3-Deoxy-D-manno-octulosonate 8-phosphate + Phosphate | cytosol | 2.5.1.55 | kdsA-I or kdsA-II | -
Sedoheptulose 7-phosphate isomerase | Sedoheptulose 7-phosphate -> D-Glycero-D-manno-heptose 7-phosphate | cytosol | 5.3.1.28 | diaA | -

Genes: hldE, kdsA-I, kdsA-II, diaA, PP_0501